DHPS (Homo sapiens): relations recorded in PhosphoSitePlus

DHPS has its phosphorylation controlled by MAPK1 [PMID 32989218]; MAPK3 [PMID 32989218].